9,10-phenanthrenequinone
Homo sapiens, Comparative Toxicogenomics Database, MeSH C005399

9,10-phenanthrenequinone results in increased expression of protein:
- AKR1C3, BAX, BBC3, NQO1, PMAIP1 (PMID 29108775)
- NOS2 (PMID 34391839)

9,10-phenanthrenequinone results in decreased expression of protein:
- HMOX1, SOD1 (PMID 15629867)
- BCL2 (PMID 29108775)
- NOS3 (PMID 34391839)

9,10-phenanthrenequinone results in increased expression of mRNA:
- AKR1B10, MMP2 (PMID 24813866)
- CXCL8 (PMID 23724284)

9,10-phenanthrenequinone results in increased activity of protein:
- CASP3 (PMID 25289770)
- CASP9 (PMID 29108775)
- CAT (PMID 34391839)

9,10-phenanthrenequinone results in increased phosphorylation of protein:
- EGFR, MAPK1, MAPK3 (PMID 32493877)

9,10-phenanthrenequinone affects the localization of protein:
- NFE2L2, TP53 (PMID 29108775)

9,10-phenanthrenequinone results in decreased expression of mRNA:
- CLDN5 (PMID 34391839)

9,10-phenanthrenequinone results in increased secretion of protein:
- MMP2 (PMID 24813866)

Interactions in context:
- AKR1A1 protein results in increased reduction of and affects the activity of 9,10-phenanthrenequinone (PMID 21910479)
- AKR1B1 protein results in increased reduction of 9,10-phenanthrenequinone (PMID 10510318)
- AKR1B1 protein results in increased reduction of and affects the activity of 9,10-phenanthrenequinone (PMID 21910479)
- AKR1B10 protein results in increased metabolism of 9,10-phenanthrenequinone (PMID 24813866)
- AKR1C1 protein results in increased metabolism of 9,10-phenanthrenequinone (PMID 17950253)
- AKR1C1 protein results in increased reduction of 9,10-phenanthrenequinone (PMID 21851338, 23261716)
- AKR1C1 protein results in increased reduction of and affects the activity of 9,10-phenanthrenequinone (PMID 21910479)
- AKR1C2 protein results in increased metabolism of 9,10-phenanthrenequinone (PMID 17950253)
- AKR1C2 protein results in increased reduction of 9,10-phenanthrenequinone (PMID 21851338, 23261716)
- AKR1C2 protein results in increased reduction of and affects the activity of 9,10-phenanthrenequinone (PMID 21910479)
- AKR1C3 protein results in increased metabolism of 9,10-phenanthrenequinone (PMID 17950253, 29108775)
- AKR1C3 protein results in increased reduction of 9,10-phenanthrenequinone (PMID 19442656, 21851338, 23261716)
- [AKR1C3 protein results in increased reduction of 9,10-phenanthrenequinone] which results in increased abundance of Superoxides (PMID 19442656)
- AKR1C3 protein results in increased reduction of and affects the activity of 9,10-phenanthrenequinone (PMID 21910479)
- Indomethacin analog inhibits the reaction [AKR1C3 protein results in increased metabolism of 9,10-phenanthrenequinone] (PMID 17950253)
- Indomethacin inhibits the reaction [AKR1C3 protein results in increased metabolism of 9,10-phenanthrenequinone] (PMID 17950253)
- N-(4-chlorobenzoyl)melatonin inhibits the reaction [AKR1C3 protein results in increased metabolism of 9,10-phenanthrenequinone] (PMID 17950253)
- AKR1C4 protein results in increased reduction of 9,10-phenanthrenequinone (PMID 21851338)
- AKR1C4 protein results in increased reduction of and affects the activity of 9,10-phenanthrenequinone (PMID 21910479)
- AKR7A2 protein results in increased reduction of 9,10-phenanthrenequinone (PMID 10510318)
- AKR7A2 protein results in increased reduction of and affects the activity of 9,10-phenanthrenequinone (PMID 21910479)
- AKR7A3 protein results in increased reduction of and affects the activity of 9,10-phenanthrenequinone (PMID 21910479)
- Acetylcysteine inhibits the reaction [9,10-phenanthrenequinone results in increased activity of CASP3 protein] (PMID 29108775)
- Acetylcysteine inhibits the reaction [9,10-phenanthrenequinone results in increased activity of CASP9 protein] (PMID 29108775)
- CAT protein inhibits the reaction [[9,10-phenanthrenequinone co-treated with Dithiothreitol] results in decreased activity of and results in increased oxidation of PTPN1 protein] (PMID 32493877)
- [CBR1 protein co-treated with NADP] results in increased reduction of and affects the activity of 9,10-phenanthrenequinone (PMID 21910479)
- CBR1 protein results in increased metabolism of 9,10-phenanthrenequinone (PMID 29108775)
- [S-Nitrosoglutathione binds to CBR1 protein] promotes the reaction [CBR1 protein results in increased metabolism of 9,10-phenanthrenequinone] (PMID 23295225)
- [CBR2 protein co-treated with NADP] results in increased reduction of and affects the activity of 9,10-phenanthrenequinone (PMID 21910479)
- CBR3 protein results in increased metabolism of 9,10-phenanthrenequinone (PMID 19061875)
- 1,3-dihydroxy-4,4,5,5-tetramethyl-2-(4-carboxyphenyl)tetrahydroimidazole inhibits the reaction [9,10-phenanthrenequinone results in decreased expression of CLDN5 protein] (PMID 34391839)
- 2,2'-(hydroxynitrosohydrazono)bis-ethanamine promotes the reaction [9,10-phenanthrenequinone results in decreased expression of CLDN5 protein] (PMID 34391839)
- 9,10-phenanthrenequinone results in decreased expression of and affects the localization of CLDN5 protein (PMID 34391839)
- Acetylcysteine inhibits the reaction [9,10-phenanthrenequinone results in decreased expression of and affects the localization of CLDN5 protein] (PMID 34391839)
- Acetylcysteine inhibits the reaction [9,10-phenanthrenequinone results in decreased expression of CLDN5 mRNA] (PMID 34391839)
- benzyloxycarbonylleucyl-leucyl-leucine aldehyde inhibits the reaction [9,10-phenanthrenequinone results in decreased expression of and affects the localization of CLDN5 protein] (PMID 34391839)
- 9,10-phenanthrenequinone inhibits the reaction [[[DCXR protein co-treated with NAD] results in increased reduction of Diacetyl] which results in increased chemical synthesis of Acetoin] (PMID 28595002)
- DCXR protein results in increased metabolism of 9,10-phenanthrenequinone (PMID 28595002)
- [DCXR protein results in increased metabolism of 9,10-phenanthrenequinone] which results in increased chemical synthesis of Hydroxyl Radical (PMID 28595002)
- DHRS11 protein results in increased reduction of 9,10-phenanthrenequinone (PMID 30926317)
- DHRS7 protein results in increased reduction of 9,10-phenanthrenequinone (PMID 24246760)
- 4-((3-bromophenyl)amino)-6,7-dimethoxyquinazoline inhibits the reaction [9,10-phenanthrenequinone results in increased phosphorylation of EGFR protein] (PMID 32493877)
- catalase-polyethylene glycol inhibits the reaction [9,10-phenanthrenequinone results in increased phosphorylation of EGFR protein] (PMID 32493877)
- 1,10-phenanthroline inhibits the reaction [9,10-phenanthrenequinone results in decreased expression of HMOX1 protein] (PMID 15629867)
- 4-((3-bromophenyl)amino)-6,7-dimethoxyquinazoline inhibits the reaction [9,10-phenanthrenequinone results in increased phosphorylation of MAPK1 protein] (PMID 32493877)
- catalase-polyethylene glycol inhibits the reaction [9,10-phenanthrenequinone results in increased phosphorylation of MAPK1 protein] (PMID 32493877)
- 4-((3-bromophenyl)amino)-6,7-dimethoxyquinazoline inhibits the reaction [9,10-phenanthrenequinone results in increased phosphorylation of MAPK3 protein] (PMID 32493877)
- catalase-polyethylene glycol inhibits the reaction [9,10-phenanthrenequinone results in increased phosphorylation of MAPK3 protein] (PMID 32493877)
- Acetylcysteine inhibits the reaction [NQO1 protein results in increased susceptibility to 9,10-phenanthrenequinone] (PMID 29108775)
- [NQO1 protein co-treated with NADP] results in increased reduction of and affects the activity of 9,10-phenanthrenequinone (PMID 21910479)
- NQO1 protein promotes the reaction [Acetylcysteine results in decreased susceptibility to 9,10-phenanthrenequinone] (PMID 22925602)
- NQO1 protein results in increased metabolism of 9,10-phenanthrenequinone (PMID 29108775)
- NQO1 protein results in increased susceptibility to 9,10-phenanthrenequinone (PMID 29108775)
- 9,10-phenanthrenequinone promotes the reaction [PRDX1 protein binds to PRDX1 protein] (PMID 32493877)
- [9,10-phenanthrenequinone co-treated with Dithiothreitol] results in decreased activity of and results in increased oxidation of PTPN1 protein (PMID 32493877)
- 1,10-phenanthroline inhibits the reaction [9,10-phenanthrenequinone results in decreased expression of SOD1 protein] (PMID 15629867)
- 9,10-phenanthrenequinone binds to and results in decreased activity of TOP2A protein (PMID 22218491)

Effects on cell and tissue processes:
- 9,10-phenanthrenequinone results in increased apoptotic DNA fragmentation, in Neurons, Cell Line, Tumor (PMID 29108775)
- 1,10-phenanthroline inhibits the reaction [9,10-phenanthrenequinone results in increased apoptotic process], in Lung, Epithelial Cells, Cell Line, Tumor (PMID 15629867)
- 9,10-phenanthrenequinone results in increased apoptotic process, in Lung, Epithelial Cells, Cell Line, Tumor (PMID 15629867, 24813866)
- Deferiprone inhibits the reaction [9,10-phenanthrenequinone results in increased apoptotic process], in Lung, Epithelial Cells, Cell Line, Tumor (PMID 15629867)
- Deferoxamine inhibits the reaction [9,10-phenanthrenequinone results in increased apoptotic process], in Lung, Epithelial Cells, Cell Line, Tumor (PMID 15629867)
- Ditiocarb promotes the reaction [9,10-phenanthrenequinone results in increased apoptotic process], in Lung, Epithelial Cells, Cell Line, Tumor (PMID 15629867)
- 9,10-phenanthrenequinone results in decreased cell growth, in Neurons, Cell Line, Tumor (PMID 29108775)
- NQO1 protein affects the reaction [9,10-phenanthrenequinone results in decreased cell growth], in Neurons, Cell Line, Tumor (PMID 29108775)
- 9,10-phenanthrenequinone results in increased cell population proliferation, in Lung, Epithelial Cells, Cell Line, Tumor (PMID 24813866)
- Acetylcysteine inhibits the reaction [9,10-phenanthrenequinone results in increased cell population proliferation], in Lung, Epithelial Cells, Cell Line, Tumor (PMID 24813866)
- 1,10-phenanthroline affects the reaction [9,10-phenanthrenequinone affects cellular metabolic process], in Skin, Cell Line, Tumor (PMID 32493877)
- 2,2'-(hydroxynitrosohydrazono)bis-ethanamine inhibits the reaction [9,10-phenanthrenequinone results in decreased cellular metabolic process], in Brain, Microvessels, Endothelial Cells (PMID 34391839)
- 4-((3-bromophenyl)amino)-6,7-dimethoxyquinazoline inhibits the reaction [9,10-phenanthrenequinone affects cellular metabolic process], in Skin, Cell Line, Tumor (PMID 32493877)
- 9,10-phenanthrenequinone affects cellular metabolic process, in Skin, Cell Line, Tumor (PMID 32493877)
- [9,10-phenanthrenequinone co-treated with 1,3-dihydroxy-4,4,5,5-tetramethyl-2-(4-carboxyphenyl)tetrahydroimidazole] results in decreased cellular metabolic process, in Brain, Microvessels, Endothelial Cells (PMID 34391839)
- [9,10-phenanthrenequinone co-treated with NG-Nitroarginine Methyl Ester] results in decreased cellular metabolic process, in Brain, Microvessels, Endothelial Cells (PMID 34391839)
- 9,10-phenanthrenequinone results in decreased cellular metabolic process, in Brain, Microvessels, Endothelial Cells (PMID 34391839)
- 9,10-phenanthrenequinone results in decreased cellular metabolic process, in Brain, Aorta, Endothelial Cells (PMID 34391839)
- 9,10-phenanthrenequinone results in decreased cellular metabolic process, in Brain, Aorta, Myocytes, Smooth Muscle (PMID 34391839)
- 9,10-phenanthrenequinone results in decreased cellular metabolic process, in T-Lymphocytes, Cell Line, Tumor (PMID 34391839)
- 9,10-phenanthrenequinone results in decreased cellular metabolic process, in U937 Cells (PMID 34391839)
- Acetylcysteine inhibits the reaction [9,10-phenanthrenequinone results in decreased cellular metabolic process], in Brain, Microvessels, Endothelial Cells (PMID 34391839)
- Acetylcysteine inhibits the reaction [9,10-phenanthrenequinone results in decreased cellular metabolic process], in Brain, Aorta, Endothelial Cells (PMID 34391839)
- catalase-polyethylene glycol affects the reaction [9,10-phenanthrenequinone affects cellular metabolic process], in Skin, Cell Line, Tumor (PMID 32493877)
- catalase-polyethylene glycol inhibits the reaction [9,10-phenanthrenequinone results in decreased cellular metabolic process], in Brain, Microvessels, Endothelial Cells (PMID 34391839)
- catalase-polyethylene glycol inhibits the reaction [9,10-phenanthrenequinone results in decreased cellular metabolic process], in Brain, Aorta, Endothelial Cells (PMID 34391839)
- S-Nitrosoglutathione inhibits the reaction [9,10-phenanthrenequinone results in decreased cellular metabolic process], in Brain, Microvessels, Endothelial Cells (PMID 34391839)
- Thiourea affects the reaction [9,10-phenanthrenequinone affects cellular metabolic process], in Skin, Cell Line, Tumor (PMID 32493877)
- 9,10-phenanthrenequinone results in increased cellular response to DNA damage stimulus, in Brain, Microvessels, Endothelial Cells (PMID 34391839)
- Acetylcysteine inhibits the reaction [9,10-phenanthrenequinone results in increased cellular response to DNA damage stimulus], in Brain, Microvessels, Endothelial Cells (PMID 34391839)
- 9,10-phenanthrenequinone results in increased cysteine-type endopeptidase activity, in Brain, Microvessels, Endothelial Cells (PMID 34391839)
- 9,10-phenanthrenequinone results in decreased establishment of endothelial barrier, in Brain, Microvessels, Endothelial Cells (PMID 34391839)
- 9,10-phenanthrenequinone results in decreased establishment of endothelial barrier, in Brain, Aorta, Endothelial Cells (PMID 34391839)
- Acetylcysteine inhibits the reaction [9,10-phenanthrenequinone results in decreased establishment of endothelial barrier], in Brain, Microvessels, Endothelial Cells (PMID 34391839)
- Acetylcysteine inhibits the reaction [9,10-phenanthrenequinone results in decreased establishment of endothelial barrier], in Brain, Aorta, Endothelial Cells (PMID 34391839)
- 9,10-phenanthrenequinone results in decreased glutathione biosynthetic process, in Neurons, Cell Line, Tumor (PMID 29108775)
- 9,10-phenanthrenequinone affects hydrogen peroxide metabolic process, in Skin, Cell Line, Tumor (PMID 32493877)
- 9,10-phenanthrenequinone affects hydrogen peroxide metabolic process, in Brain, Microvessels, Endothelial Cells (PMID 34391839)
- [9,10-phenanthrenequinone affects hydrogen peroxide metabolic process] which results in increased abundance of Hydrogen Peroxide, in Skin, Cell Line, Tumor (PMID 32493877)
- [9,10-phenanthrenequinone affects hydrogen peroxide metabolic process] which results in increased abundance of Hydrogen Peroxide, in Brain, Microvessels, Endothelial Cells (PMID 34391839)
- catalase-polyethylene glycol inhibits the reaction [[9,10-phenanthrenequinone affects hydrogen peroxide metabolic process] which results in increased abundance of Hydrogen Peroxide], in Skin, Cell Line, Tumor (PMID 32493877)
- 9,10-phenanthrenequinone affects nitric oxide metabolic process, in Brain, Microvessels, Endothelial Cells (PMID 34391839)
- [9,10-phenanthrenequinone affects nitric oxide metabolic process] which results in increased abundance of Nitric Oxide, in Brain, Microvessels, Endothelial Cells (PMID 34391839)
- 9,10-phenanthrenequinone affects peptidyl-tyrosine modification, in Brain, Microvessels, Endothelial Cells (PMID 34391839)
- [9,10-phenanthrenequinone affects peptidyl-tyrosine modification] which results in increased abundance of 3-nitrotyrosine, in Brain, Microvessels, Endothelial Cells (PMID 34391839)
- 9,10-phenanthrenequinone results in increased protein lipidation involved in autophagosome assembly, in Intestine, Large, Cell Line, Tumor (PMID 31563593)
- 9,10-phenanthrenequinone results in increased protein tyrosine phosphatase activity, in Skin, Cell Line, Tumor (PMID 32493877)
- Dithiothreitol inhibits the reaction [9,10-phenanthrenequinone results in increased protein tyrosine phosphatase activity], in Skin, Cell Line, Tumor (PMID 32493877)
- 9,10-phenanthrenequinone results in increased reactive oxygen species biosynthetic process, in Neurons, Cell Line, Tumor (PMID 29108775)
- 9,10-phenanthrenequinone results in increased reactive oxygen species metabolic process, in Lung, Epithelial Cells, Cell Line, Tumor (PMID 24813866)
- 9,10-phenanthrenequinone affects regulation of mitochondrial membrane potential, in Neurons, Cell Line, Tumor (PMID 29108775)
